EC 1.17.4.1: ribonucleoside-diphosphate reductase (BRENDA) (part 2 of 10)
Reaction: 2'-deoxyribonucleoside 5'-diphosphate + thioredoxin disulfide + H2O = ribonucleoside 5'-diphosphate + thioredoxin
Function in Homo sapiens: physiological function (the enzyme is involved in DNA replication and damage repair, respectively) [Zhu 2009]; physiological function (hp53R2 possibly plays a regulatory role in iron assimilation) [Smith 2009]; the reaction of class Ia RNRs involves tyrosyl or cysteinyl radicals and requires aerobic conditions [Holmgren 2010]; RR is regulated transcriptionally and allosterically. RR activity is also controlled by subunit RR2 levels [Fairman 2011]; structural basis for substrate selection, RR activity is lowest at high dATP concentrations when the hexamer population is high, egulation of RR by dATPinduced oligomerization, overview. RR is regulated transcriptionally and allosterically. RR is further regulated by subunit localization and by its protein inhibitor Sml1 [Fairman 2011]; physiological function (a conserved cluster of charged residues, including Lys95, Glu98, Glu-05, and Glu174, at the interface may function as an ionic lock for small subunit M2 homodimer. The transfection of the wild-type small subunit M2 but not the K95E mutant rescues theG1/S phase cell cycle arrest and cell growth inhibition caused by the siRNA knockdown of M2) [Chen 2014]; physiological function (in nontransformed cells only during quiescence, isoform p53R2 is required for maintenance of mitochondrial DNA and for optimal DNA repair after UV damage) [Pontarin 2012]; metabolism (the enzyme maintains balanced pools of deoxyribonucleotide substrates for DNA replication by converting ribonucleoside diphosphates to 2'-deoxyribonucleoside diphosphates) [Knappenberger 2016]; metabolism (key enzyme in DNA synthesis and cell growth control) [Petrelli 2014]; metabolism (constitutive ribonucleotide reductase activity ensures stable and balanced dNTP production, which is essential for de novo DNA synthesis. The enzyme is responsible for the rate-limiting step of de novo DNA synthesis) [Graser-Loescher 2017]; metabolism (constitutive RNR activity ensures stable and balanced dNTP production, which is essential for de novo DNA synthesis. The enzyme is responsible for the rate-limiting step of de novo DNA synthesis) [Graser-Loescher 2017]; metabolism (provides the precursors necessary for DNA synthesis. Constitutive ribonucleotide reductase activity ensures stable and balanced dNTP production, which is essential for de novo DNA synthesis. The enzyme is responsible for the rate-limiting step of de novo DNA synthesis) [Graser-Loescher 2017]
Expression in Homo sapiens: down-regulated (the thiazolyl hydrazone VG19 lowers the protein levels of ribonucleotide reductase subunits R1 and R2 and significantly diminishes the incorporation of radio-labeled 14C cytidine, being equivalent to an inhibition of DNA synthesis) [Graser-Loescher 2017]; down-regulated (the thiazolyl hydrazone VG19 lowers the protein levels of ribonucleotide reductase subunits R1 and R2 and significantly diminishes the incorporation of radio-labeled 14Ccytidine, being equivalent to an inhibition of DNA synthesis) [Graser-Loescher 2017]; up-regulated (subunit RRM2B is induced in response to hypoxia) [Foskolou 2017]
Localisation in Homo sapiens: mitochondrion (enzyme may be specifically associated with mitochondria) [Young 1994]; cytoplasm [Lee 2014]
Source tissue in Homo sapiens: HeLa cell [Elford 1981, Young 1994, Arnaoutov 2014]; lymphoblast Molt 4F cells [Lammers 1983]; carcinoma cell (squamous) [Schroeder 2005]; keratinocyte [Schroeder 2005]; carcinoma cell (lung and colon cancer cell lines) [Gautam 2006]; A-2058 cell [Avolio 2007]; A-498 cell [Avolio 2007]; HT-29 cell [Avolio 2007]; A-549 cell [Sigmond 2007]; RNR expression in small cell lung cancer cell lines, overview [Sigmond 2007]; NCI-H292 cell [Sigmond 2007]; NCI-H460 cell [Sigmond 2007]; SW-1573 cell [Sigmond 2007]; 41M cell [Kowol 2007]; SK-BR-3 cell [Kowol 2007]; Caco-2 cell (a colon adenocarcinoma cell line) [Cappellacci 2008]; carcinoma cell [Cappellacci 2008]; HL-60 cell (a promyelocytic leukemia cell line) [Cappellacci 2008]; HT-29 cell (a colon carcinoma cell line) [Cappellacci 2008]; K-562 cell (a myelogenous leukemia cell line) [Cappellacci 2008]; MCF-7 cell (a breast carcinoma cell line) [Cappellacci 2008]; KB cell (nasopharyngeal carcinoma cells, a gemcitabine-resistant cell line) [Zhu 2009]; nasopharyngeal carcinoma cell [Zhu 2009]; HL-60 cell (promyelocytic leukemia cell) [Saiko 2011]; DMS-53 cell (small cell lung carcinoma) [Yu 2011]; SK-N-MC cell (neuroepithelioma cell) [Yu 2011]; HL-60 cell [Petrelli 2014, Graser-Loescher 2017]; bile duct [Lee 2014]; hepatocyte [Lee 2014]; hepatoma cell [Lee 2014]
Variants in Homo sapiens: expression of subunit R2 siRNA 1284, targeting the AA(N19) sequence motif, inhibits R2 expression and active enzyme complex formation in different cell lines, it also inhibits cell growth and proloferation in vitro by blocking in the S-phase of the cell cycle, overview [Avolio 2007]; D16R (site-directed mutagenesis, the mutant retains 55% of wild-type activity for CDP reduction, and 67% for ADP reduction, it is not inhibited and does not form hexamers at physiologically relevant dATP concentrations) [Fairman 2011]; D57N (site-directed mutagenesis, the mutant is not inhibited and does not form hexamers at physiologically relevant dATP concentrations, the mutation of Asp 57 to Asn abolishes the salt-bridge and change the electrostatic environment of the A-site, resulting in loss of allosteric regulation by dATP) [Fairman 2011]; H2E (site-directed mutagenesis, the mutant retains 56% of wild-type activity for CDP reduction, and 56% for ADP reduction) [Fairman 2011]; D57N (site-directed mutagenesis, binding kinetics to clofarabine di- and triphosphate inhibitors compared to the wild-type enzyme, overview) [Aye 2011]; K95E (mutation in small subunit M2, results in dimer disassembly and enzyme activity inhibition. Mutant is capable of generating the diiron and tyrosyl radical cofactor, but the disassembly of the M2 dimer reduces its interaction with the large subunit M1. The transfection of the wild-type M2 but not the K95E mutant rescues theG1/S phase cell cycle arrest and cell growth inhibition caused by the siRNA knockdown of M2) [Chen 2014]; K95E/E98K (charge-exchanging double mutation, recovers the dimerization and activity lost in mutant K95E) [Chen 2014]; D287A (the mutant enzyme (mutation in the ribonucleoside-diphosphate reductase large subunit RRM1) is deficient in allosteric regulation by dGTP and dTTP, but not ATP/dATP) [Knappenberger 2016]; D287A (the mutant enzyme is deficient in allosteric regulation by dGTP and dTTP, but not ATP/dATP) [Knappenberger 2016]
Subunits in Homo sapiens: dimer alpha,beta, 1 * 100000 + 1 * 100000, Molt F4 lymphoblast cells [Lammers 1983]; ribonucleoside-diphosphate reductase subunit M2 B may substitute for small enzyme subunit hRRM2 to form a functional holoenzyme with large subunit hRRM1. The holoenzyme with subunit M2 B can only achieve 40-75% kinetic activity of that with hRRM2. Both small subunits share the same binding site on large subunit hRRM1. The effectors ATP or dATP can regulate holoenzyme activity independent of the small subunit [Qiu 2006]; tetramer (2 * 160000, subunit R1, + 2 * 78000, subunit R2, the catalytic active enzyme forms a dimer of homodimers) [Avolio 2007]; tetramer RNR is a tetramer consisting of two non-identical homodimers. The two identical M2 subunits regulate the substrate specificity of the enzyme, while the other two identical M1 subunits are responsible for the activity by binding the ribonucleotides and allosteric effectors [Sigmond 2007]; tetramer (2 * M1-subunit + 2 * M2-subunit) [Karp 2008]; tetramer (the enzyme consists of M1, M2, and p53R2 subunits in an alphabeta2gamma constellation) [Zhu 2009]; one monomer can swivel between two conformations and impose significant influences on helix D and helix B of the opposite monomer. This change ultimately affects the orientation of D100 and, thus, the integrity of the binuclear iron environment. Structural basis of B helix disorder and the N-terminal swivel region, overview [Smith 2009]; tetramer (1:1 complex of two homodimeric subunits, hRRM1 and hRRM2) [Krishnan 2008]; structure comparisons of classI-III RNRs, model for the subunit organization of RNRs, overview [Holmgren 2010]; tetramer (alpha2beta2, class I RNRs) [Holmgren 2010]; dATP-induced oligomerization, overview, modeling of the holo-complex [Fairman 2011]; multimer (alphanbetan multi-subunit protein complex consisting of subunit types RR1 and RR2, the alpha or RR1 subunit contains the catalytic C site and two allosteric sites, while the beta or RR2 subunit houses a stable tyrosyl free radical that is transferred some 35 A to the catalytic site to initiate radical-based chemistry on the substrate) [Fairman 2011]; oligomer (RNRs are composed of alpha- and beta-subunits that form active (alpha)n(beta)m, with n or m being 2 or 6, complexes. Subunit alpha binds NDP substrates, i.e. CDP, UDP, ADP, and GDP, C site, as well as ATP and dNTPs, i.e. dATP, dGTP, TTP, allosteric effectors that control enzyme activity (A site) and substrate specificity, S site) [Aye 2011]
Subunits in Homo sapiens: in hypoxic conditions the small subunit of the ribonucleotide reductase enzyme is switched from RRM2 to RRM2B in order to facilitate nucleotide production and ongoing replication. Specific residues within RRM2B are identified that are responsible for maintaining activity in hypoxia [Foskolou 2017]
Molecular weight in Homo sapiens: 100000 alpha,beta, 1 * 100000 + 1 * 100000, Molt F4 lymphoblast cells [Lammers 1983]; 78000 Da (2 * 160000, subunit R1, + 2 * 78000, subunit R2, the catalytic active enzyme forms a dimer of homodimers) [Avolio 2007]; 160000 Da (2 * 160000, subunit R1, + 2 * 78000, subunit R2, the catalytic active enzyme forms a dimer of homodimers) [Avolio 2007]
pH optimum in Homo sapiens: 7.2 (catalytic activity assay at) [Zhu 2009]; 7.5 (ligand binding assay at) [Zhu 2009]; 7.2 (assay at) [Krishnan 2008]
Temperature optimum in Homo sapiens: 37 °C (catalytic activity and ligand binding assay at) [Zhu 2009]; 37 °C (assay at) [Krishnan 2008]
Oxidation stability in Homo sapiens: in hypoxic conditions the small subunit of the ribonucleotide reductase enzyme is switched from RRM2 to RRM2B in order to facilitate nucleotide production and ongoing replication. Specific residues within RRM2B are identified that are responsible for maintaining activity in hypoxia. RRM2B retains activity in hypoxic conditions and is the favored ribonucleotide reductase subunit in hypoxia. Loss of RRM2B has detrimental consequences for cell fate, specifically in hypoxia [Foskolou 2017]
Crystal structure in Homo sapiens: purified recombinant His6-tagged hp53R2, sitting drop vapor diffusion method, at 25°C, 0.002 ml of 4.5 mg/ml protein in 20 mM Tris, pH 7.5, are mixed with 150 mM NaCl and 0.002 ml of precipitant solution containing 0.1 M sodium citrate, pH 6.45, 1.3 M Li2SO4, and 0.5 M (NH4)2SO4, reservoir volume is 0.250 ml, 7-14 days, addition of ferrous ammonium sulfate of 5 mM 1 h prior to harvesting, X-ray diffraction structure determination and analysis at 2.6 A resolution [Smith 2009]; subunit RR1 in complex with TTP, dATP, TTP/GDP, TTP/ATP, and TTP/dATP, 1. TTP bound at the S-site, 2. dATP bound at the S-site, 3. TTP bound at the S-site and GDP at the C-site, 4. TTP bound at the S-site and ATP at the A-site, and 5. TTP bound at the S-site and dATP at the A-site, X-ray diffraction structure determination and analysis at resolutions of 2.4 A, 2.3 A, 3.2 A, 3.1 A, and 3.1 A, respectively [Fairman 2011]
Cloning in Homo sapiens: expression of His6-tagged subunits M2, p53R2, and M1 in Escherichia coli strain BL21(DE3) [Zhu 2009]; expression of His6-tagged enzyme in Escherichia coli strain BL21(DE3) [Smith 2009]; expression of His6-tagged subunits hRRM1 and hRRM2 in Escherichia coli strain BL21(DE3) [Krishnan 2008]; expression of His-tagged alpha and beta subunits and of His-tagged mutant alpha-subunit [Aye 2011]; expression in Escherichia coli BL-21 (DE3) [Knappenberger 2016]
Purification in Homo sapiens: recombinant His6-tagged subunits M2, p53R2, and M1 from Escherichia coli strain BL21(DE3) by nickel affinity chromatography [Zhu 2009]; recombinant His6-tagged enzyme from Escherichia coli strain BL21(DE3) by nickel affinity chromatography and gel filtration [Smith 2009]; recombinant His6-tagged subunits hRRM1 and hRRM2 from Escherichia coli strain BL21(DE3) [Krishnan 2008]; recombinant His-tagged alpha and beta subunits by affinity chromatography [Aye 2011]
Application in Homo sapiens: medicine (in transgenic human lung and colon cancer lines expressing xanthine oxidase regulatory subunit RRM1, G2 cell cycle arrest, apoptosis, and efficient DNA damage repair are induced) [Gautam 2006]; drug development (the enzyme is an important therapeutic target for anticancer drugs) [Krishnan 2008]; medicine (combination of (2E)-2-(anthracen-9-ylmethylidene)-N-hydroxyhydrazinecarboximidamide with the first-line antileukemic agent arabinofuranosylcytosine, Ara-C, synergistically potentiates the antineoplastic effects of Ara-C) [Saiko 2011]; medicine (thiosemicarbazone chelators 2-[di(pyridin-2-yl)methylidene]-N,N-dimethylhydrazinecarbothioamide and 2-(diphenylmethylidene)-N,N-dimethylhydrazinecarbothioamide possess potent and selective antitumor activity and may have an additional mechanism of ribonucleotide reductase inhibition via their effects on major thiol-containing systems) [Yu 2011]; medicine (skin fibroblasts isolated from a patient with a lethal homozygous missense mutation of ioform p53R2 grow normally in culture with an unchanged complement of mtDNA. During active growth, the four dNTP pools do not differ in size from normal controls, whereas during quiescence, the dCTP and dGTP pools decrease to 50% of the control. On withdrawal of ethidium bromide depleting cell of mitochondrial DNA, mitochondrial DNA recovers equally well in cycling mutant and control cells, whereas during quiescence, the mutant fibroblasts remain deficient. Addition of deoxynucleosides to the medium increases intracellular dNTP pools and normalizes mtDNA synthesis. Quiescent mutant fibroblasts are also deficient in the repair of UV-induced DNA damage) [Pontarin 2012]; drug development (ribonucleotide reductase is a key enzyme in DNA synthesis and cell growth control and represents an excellent target for anticancer therapy. 5'-O-valproyl-3'-C-methyladenosine inhibits ribonucleotide reductase activity by competing with ATP as an allosteric effector and concomitantly reduces the intracellular deoxyribonucleoside triphosphate pools. In contrast to previously used ribonucleotide reductase nucleoside analogs does not require intracellular kinases for its activity and therefore holds promise against drug resistant tumors with downregulated nucleoside kinases) [Petrelli 2014]; drug development (the thiazolyl hydrazones VG12, VG19, and VG22 plus arabinofuranosylcytosine might be able to improve conventional chemotherapeutic regimens for the treatment of human malignancies such as acute promyelocytic or chronic myelogenous leukemia) [Graser-Loescher 2017]
Application in Homo sapiens: medicine (the thiazolyl hydrazones VG12, VG19, and VG22 plus arabinofuranosylcytosine might be able to improve conventional chemotherapeutic regimens for the treatment of human malignancies such as acute promyelocytic or chronic myelogenous leukemia) [Graser-Loescher 2017]; medicine (high expression of ribonucleotide reductase subunit M2 (RRM2) correlates with poor prognosis of hepatocellular carcinoma. High RRM2 protein expression might be a useful marker for predicting early recurrence and may be a marker for poor prognosis of hepatocellular carcinoma after curative hepatectomy) [Lee 2014]
Names used in Homo sapiens: ribonucleotide reductase [Avolio 2007, Zhu 2009, Krishnan 2008, Aye 2011]; RNR [Avolio 2007, Sigmond 2007, Kowol 2007, Smith 2009]; p53-inducible ribonucleotide reductase [Smith 2009]; class Ia RNR [Holmgren 2010]; class I RR [Fairman 2011]; RIR2 [Chen 2014]; ribonucleoside-diphosphate reductase subunit M2 B [Pontarin 2012]; class I ribonucleotide reductase [Knappenberger 2016, Graser-Loescher 2017]

References:
[Elford 1981] Elford, H.L.; Van't Riet, B.; Wampler, G.L.; Lin, A.L.; Elford, R.M. Regulation of ribonucleotide reductase in mammalian cells by chemotherapeutic agents (1981), Adv. Enzyme Regul., 19, 151-168.
[Lammers 1983] Lammers, M.; Follmann, H. The ribonucleotide reductases - a unique group of metalloenzymes essential for cell proliferation (1983), Struct. Bonding, 54, 27-91.
[Young 1994] Young, P.; Leeds, J.M.; Slabaugh, M.B.; Mathews, C.K. Ribonucleotide reductase: evidence for specific association with HeLa cell mitochondria (1994), Biochem. Biophys. Res. Commun., 203, 46-52.
[Schroeder 2005] Schroeder, P.; Voevodskaya, N.; Klotz, L.O.; Brenneisen, P.; Graslund, A.; Sies, H. Loss of the tyrosyl radical in mouse ribonucleotide reductase by (-)-epicatechin (2005), Biochem. Biophys. Res. Commun., 326, 614-617.
[Qiu 2006] Qiu, W.; Zhou, B.; Darwish, D.; Shao, J.; Yen, Y. Characterization of enzymatic properties of human ribonucleotide reductase holoenzyme reconstituted in vitro from hRRM1, hRRM2, and p53R2 subunits (2006), Biochem. Biophys. Res. Commun., 340, 428-434.
[Gautam 2006] Gautam, A.; Bepler, G. Suppression of lung tumor formation by the regulatory subunit of ribonucleotide reductase (2006), Cancer Res., 66, 6497-6502.
[Avolio 2007] Avolio, T.M.; Lee, Y.; Feng, N.; Xiong, K.; Jin, H.; Wang, M.; Vassilakos, A.; Wright, J.; Young, A. RNA interference targeting the R2 subunit of ribonucleotide reductase inhibits growth of tumor cells in vitro and in vivo (2007), Anticancer Drugs, 18, 377-388.
[Sigmond 2007] Sigmond, J.; Kamphuis, J.A.; Laan, A.C.; Hoebe, E.K.; Bergman, A.M.; Peters, G.J. The synergistic interaction of gemcitabine and cytosine arabinoside with the ribonucleotide reductase inhibitor triapine is schedule dependent (2007), Biochem. Pharmacol., 73, 1548-1557.
[Kowol 2007] Kowol, C.R.; Berger, R.; Eichinger, R.; Roller, A.; Jakupec, M.A.; Schmidt, P.P.; Arion, V.B.; Keppler, B.K. Gallium(III) and iron(III) complexes of alpha-N-heterocyclic thiosemicarbazones: synthesis, characterization, cytotoxicity, and interaction with ribonucleotide reductase (2007), J. Med. Chem., 50, 1254-1265.
[Cappellacci 2008] Cappellacci, L.; Franchetti, P.; Vita, P.; Petrelli, R.; Lavecchia, A.; Jayaram, H.N.; Saiko, P.; Graser, G.; Szekeres, T.; Grifantini, M. Ribose-modified purine nucleosides as ribonucleotide reductase inhibitors. Synthesis, antitumor activity, and molecular modeling of N6-substituted 3-C-methyladenosine derivatives (2008), J. Med. Chem., 51, 4260-4269.
[Karp 2008] Karp, J.E.; Giles, F.J.; Gojo, I.; Morris, L.; Greer, J.; Johnson, B.; Thein, M.; Sznol, M.; Low, J. A phase I study of the novel ribonucleotide reductase inhibitor 3-aminopyridine-2-carboxaldehyde thiosemicarbazone (3-AP, Triapine) in combination with the nucleoside analog fludarabine for patients with refractory acute leukemias and aggressive myeloprol (2008), Leuk. Res., 32, 71-77.
[Zhu 2009] Zhu, L.; Zhou, B.; Chen, X.; Jiang, H.; Shao, J.; Yen, Y. Inhibitory mechanisms of heterocyclic carboxaldehyde thiosemicabazones for two forms of human ribonucleotide reductase (2009), Biochem. Pharmacol., 78, 1178-1185.
[Smith 2009] Smith, P.; Zhou, B.; Ho, N.; Yuan, Y.C.; Su, L.; Tsai, S.C.; Yen, Y. 2.6 a X-ray crystal structure of human p53R2, a p53-inducible ribonucleotide reductase (2009), Biochemistry, 48, 11134-11141.
[Krishnan 2008] Krishnan, K.; Prathiba, K.; Jayaprakash, V.; Basu, A.; Mishra, N.; Zhou, B.; Hu, S.; Yen, Y. Synthesis and ribonucleotide reductase inhibitory activity of thiosemicarbazones (2008), Bioorg. Med. Chem. Lett., 18, 6248-6250.
[Holmgren 2010] Holmgren, A.; Sengupta, R. The use of thiols by ribonucleotide reductase (2010), Free Radic. Biol. Med., 49, 1617-1628.
[Fairman 2011] Fairman, J.W.; Wijerathna, S.R.; Ahmad, M.F.; Xu, H.; Nakano, R.; Jha, S.; Prendergast, J.; Welin, R.M.; Flodin, S.; Roos, A.; Nordlund, P.; Li, Z.; Walz, T.; Dealwis, C.G. Structural basis for allosteric regulation of human ribonucleotide reductase by nucleotide-induced oligomerization (2011), Nat. Struct. Mol. Biol., 18, 316-322.
[Aye 2011] Aye, Y.; Stubbe, J. Clofarabine 5-di and -triphosphates inhibit human ribonucleotide reductase by altering the quaternary structure of its large subunit (2011), Proc. Natl. Acad. Sci. USA, 108, 9815-9820.
[Saiko 2011] Saiko, P.; Graser, G.; Giessrigl, B.; Lackner, A.; Grusch, M.; Krupitza, G.; Basu, A.; Sinha, B.; Jayaprakash, V.; Jaeger, W.; Fritzer-Szekeres, M.; Szekeres, T. A novel N-hydroxy-N-aminoguanidine derivative inhibits ribonucleotide reductase activity: Effects in human HL-60 promyelocytic leukemia cells and synergism with arabinofuranosylcytosine (Ara-C) (2011), Biochem. Pharmacol., 81, 50-59.
[Chen 2014] Chen, X.; Xu, Z.; Zhang, L.; Liu, H.; Liu, X.; Lou, M.; Zhu, L.; Huang, B.; Yang, C.G.; Zhu, W.; Shao, J. The conserved Lys-95 charged residue cluster is critical for the homodimerization and enzyme activity of human ribonucleotide reductase small subunit m2 (2014), J. Biol. Chem., 289, 909-920.
[Yu 2011] Yu, Y.; Suryo Rahmanto, Y.; Hawkins, C.L.; Richardson, D.R. The potent and novel thiosemicarbazone chelators di-2-pyridylketone-4,4-dimethyl-3-thiosemicarbazone and 2-benzoylpyridine-4,4-dimethyl-3-thiosemicarbazone affect crucial thiol systems required for ribonucleotide reductase activity (2011), Mol. Pharmacol., 79, 921-931.
[Pontarin 2012] Pontarin, G.; Ferraro, P.; Bee, L.; Reichard, P.; Bianchi, V. Mammalian ribonucleotide reductase subunit p53R2 is required for mitochondrial DNA replication and DNA repair in quiescent cells (2012), Proc. Natl. Acad. Sci. USA, 109, 13302-13307.
[Knappenberger 2016] Knappenberger, A.J.; Ahmad, M.F.; Viswanathan, R.; Dealwis, C.G.; Harris, M.E. Nucleoside analogue triphosphates allosterically regulate human ribonucleotide reductase and identify chemical determinants that drive substrate specificity (2016), Biochemistry, 55, 5884-5896 .
[Petrelli 2014] Petrelli, R.; Meli, M.; Vita, P.; Torquati, I.; Ferro, A.; Vodnala, M.; DAlessandro, N.; Tolomeo, M.; Del Bello, F.; Kusumanchi, P.; Franchetti, P.; Grifantini, M.; Jayaram, H.N.; Hofer, A.; Cappellacci, L. From the covalent linkage of drugs to novel inhibitors of ribonucleotide reductase synthesis and biological evaluation of valproic esters of 3-C-methyladenosine (2014), Bioorg. Med. Chem. Lett., 24, 5304-5309 .
[Graser-Loescher 2017] Graser-Loescher, G.; Schoenhuber, A.; Ciglenec, C.; Eberl, S.; Krupitza, G.; Mader, R.M.; Jadav, S.S.; Jayaprakash, V.; Fritzer-Szekeres, M.; Szekeres, T.; Saiko, P. Thiosemicarbazone derivatives, thiazolyl hydrazones, effectively inhibit leukemic tumor cell growth Down-regulation of ribonucleotide reductase activity and synergism with arabinofuranosylcytosine (2017), Food Chem. Toxicol., 108, 53-62 .
[Lee 2014] Lee, B.; Ha, S.Y.; Song, D.H.; Lee, H.W.; Cho, S.Y.; Park, C.K. High expression of ribonucleotide reductase subunit M2 correlates with poor prognosis of hepatocellular carcinoma (2014), Gut and liver, 8, 662-668 .
[Foskolou 2017] Foskolou, I.P.; Jorgensen, C.; Leszczynska, K.B.; Olcina, M.M.; Tarhonskaya, H.; Haisma, B.; DAngiolella, V.; Myers, W.K.; Domene, C.; Flashman, E.; Hammond, E.M. Ribonucleotide reductase requires subunit switching in hypoxia to maintain DNA replication (2017), Mol. Cell, 66, 206-220.e9 .
[Arnaoutov 2014] Arnaoutov, A.; Dasso, M. Enzyme regulation. IRBIT is a novel regulator of ribonucleotide reductase in higher eukaryotes (2014), Science, 345, 1512-1515 .